Organism: Homo sapiens

Regulation collected from pathway and interaction resources:
AR (Androgen receptor) regulates transcription of [this gene product] [HTRIdb; PMID 20610535]
E2F4 (Transcription factor E2F4) regulates transcription of [this gene product] [HTRIdb; PMID 17531812]
Binding partners, no direction known: AP3S1 [HINT, HPRD; PMID 15469849, 33961781]; ARF1 [HPRD, SPIKE; PMID 11926829, 16189514]; ARF6 [HPRD, SPIKE; PMID 11926829, 16189514]; VAMP7 [HINT, HPRD, Lit-BM-17; PMID 12853575, 18775314]

Intercellular roles and location: intracellular, transmembrane

Target: AP3D1
Identifier: O14617
Protein name: AP-3 complex subunit delta-1